Phosphoribosyl-AMP (cpd01777) in ModelSEED biochemistry

formula C15H19N5O14P2, charge -4, mass 557.0; SMILES N=c1c2ncn([C@@H]3O[C@H](COP(=O)([O-])[O-])[C@@H](O)[C@H]3O)c2ncn1[C@@H]1O[C@H](COP(=O)([O-])[O-])[C@@H](O)[C@H]1O; InChIKey RTQMRTSPTLIIHM-KEOHHSTQSA-J

Synonyms: 1-(5-O-phosphonato-beta-D-ribofuranosyl)adenosine 5'-phosphate; 1-(5-Phospho-beta-D-ribosyl)-AMP; 1-(5-Phosphoribosyl)-AMP; 1-(5-phospho-D-ribosyl)-AMP; 1-(5-phospho-beta-D-ribosyl)-5'-AMP; 1-(5-phospho-beta-D-ribosyl)-AMP; 1-(5-phosphonato-beta-D-ribofuranosyl)-5'-adenylate; 1-(5-phosphonato-beta-D-ribosyl)-5'-AMP tetraanion

KEGG C02741; MetaCyc PHOSPHORIBOSYL-AMP; ChEBI 59457; BiGG prbamp

Formed in:
- H2O + Phosphoribosyl-ATP => PPi + 2 H+ + Phosphoribosyl-AMP (rxn02834, EC 3.6.1.31)
- Phosphoribosyl-ATP => PPi + Phosphoribosyl-AMP (rxn30699)
- H2O + Phophoribosyl ATP <=> PPi + Phosphoribosyl-AMP (rxn33997, EC 3.6.1.31)
Consumed in:
- H2O + Phosphoribosyl-AMP <=> phosphoribosylformiminoaicar-phosphate (rxn02835, EC 3.5.4.19)
- 3 H+ + Phosphoribosyl-AMP => H2O + N1-(beta-D-ribosyl)adenosine 5'(P1),5''(P2)-cyclic diphosphate (rxn47816)